Regulated operon: nucB
Species: Bacillus subtilis 168
Database: DBTBS 4.1

Genes
Genes Synonyms Direction Genome position Function COG ID
nucB
- 2652387..2652797 COG0008J

Operon evidence: Genome analysis
Reference: Van Sinderen D, et al. (1995)

Promoters

Binding factor Regulation Location Absolute position Binding seq.(cis-element) Experimental evidence
SigE Promoter ND 2652815..2652859 TTAAAAATATTCTTCATCAAGCGCCCATACATTGAAATGAACAAA Van Sinderen D, et al. (1995): FT HM

Terminator

Terminator sequence Absolute position Position from stop codon Free energy [kcal/mol] Downstream of
CAGTAGTAAAGAAGAGGCTCTTTCTTGAGCCTCTGTTGTTACAATCCTTC
            >>>>>>>>      <<<<<<<<
2652359..2652380
7..28
-16.4
nucB
